Base Excision Repair

Organism: Gallus gallus
Source: Reactome R-GGA-353357; GO: base-excision repair (GO:0006284)

Part of: DNA repair
Sub-pathways:
- Base Excision Repair, AP site formation by depyrimidination
- Resolution of Abasic Sites (AP sites)

Damage to single nucleotides in a DNA duplex is common, often due to the action of endogenous oxidizing agents or environmental stresses. Base excision repair is a two-step process to repair such damage. First, a DNA glycosylase recognizes a specific modified base in a damaged strand of a DNA duplex and removes it by catalyzing cleavage of the glycosylic bond, leaving an abasic site without disruption of the phosphate-sugar DNA backbone of the damaged strand. Then, these apurinic or apyrimidinic (AP) sites are resolved by cleavage of the backbone of the damaged strand and removal of deoxyribose, insertion of a nucleotide residue or residues complementry to those in the undamaged strand, and ligation. Base excision repair may occur by either a single-nucleotide replacement pathway or a multiple-nucleotide patch replacement pathway, depending on the structure of the terminal sugar phosphate residue (Lindahl and Wood 1999).
Evidence (PubMed): 10583946

Genes (sub-pathways included) (6): 5-MCDG, MBD4, POLD3, RCJMB04_4j11, Unknown, ung